Angiotensin-converting enzyme 2 (ACE2) causes the production of angiotensin (1-7) Ang-(1-7) from angiotensin-2 (AngII)
Possible Neurological and Mental Outcomes of COVID-19 Infection: A Hypothetical Role of ACE-2/Mas/BDNF Signaling Pathway. Majid Motaghinejad, et al. Int J Prev Med. 2020;11:84. PMC7518341, F1

Angiotensin-converting enzyme 2 (ACE2) causes the production of angiotensin (1-7) Ang-(1-7) from angiotensin-2 (AngII). Ang (1-7) causes the production of Mas protein, which leads to the formation of brain-derived neurotrophic factor (BDNF), as the main protein in neurogenesis, and inhibits occurrences of oxidative stress, inflammation and apoptosis and also cause modulation of the mood-related disorder. Ang (1-7) causes activation of AT2R, which is angiotensin receptor type-2. Activation of AT2R plays a critical role in the management of the normal function of brain vascular endothelial. According to some indirect evidence, it seems the infection by the COVID-19 virus can cause distributing ACE-2/Mas/BDNF signaling pathway and can have unknown neurological and mental sequels. eNOS: Endothelial-derived nitric oxide syntheses; NO: Nitric oxide; MDA: Malondialdehyde; SOD: Superoxide dismutase; GPx: Glutathione peroxidase; GR: Glutathione reductase; TNF-α: Tumor necrosis factor-alpha; IL-1β: Interleukin 1-β

Automatic matches of the figure's words to Homo sapiens gene names (unchecked): ACE2, ATR, BDNF, BAX, IL19
